Organism: Saccharomyces cerevisiae S288C
Source: Saccharomyces Genome Database

Repressed targets (1):
- CDH1 (YGL003C), Cdh1p: Western blot

Regulator: CDC27
Regulator gene: YBL084C, anaphase promoting complex subunit CDC27
